Relations of Homo sapiens AMACR in Recon X, through Pathway Commons
Pathway Commons derived these pairs by rule from the database's reactions. Any PMIDs belong to those reactions, and may not test the pair.

AMACR catalyses a step that follows the step catalysed by ACAA1 [PMID 11060359]; ACAA2 [PMID 9469587, 9819701, 10407780]; ACADL [PMID 9469587, 9819701, 10407780]; ACADM [PMID 9469587, 9819701, 10407780]; ACADSB [PMID 9469587, 9819701, 10407780]; ACOT8 [PMID 1121274, 3746130, 6378901, 12543708]; ACSL1 [PMID 11060344, 11060359, 11356164]; ACSL3 [PMID 11060344, 11060359, 11356164]; ACSL4 [PMID 11060344, 11060359, 11356164]; ACSL5 [PMID 11060344, 11060359, 11356164]; HADHB [PMID 9469587, 9819701, 10407780]; SCP2 [PMID 10706581]; SLC27A2 [PMID 7649182, 10198260, 10479480, 11060344, 11060359, 11356164].
AMACR catalyses a step that precedes the step catalysed by ACAA1 [PMID 11060359]; ACAA2 [PMID 9469587, 9819701, 10407780]; ACADL [PMID 9469587, 9819701, 10407780]; ACADM [PMID 9469587, 9819701, 10407780]; ACADSB [PMID 9469587, 9819701, 10407780]; ACOX1 [PMID 9271077, 10709654, 11060344, 11060359, 11356164, 11864182]; ACOX2 [PMID 7649182, 8387517, 8943006, 9271077, 10655068, 10709654 and 6 more]; ACOX3 [PMID 7649182, 8387517, 8943006, 9271077, 10709654, 11060344 and 4 more]; ACSL1 [PMID 11060344, 11060359, 11356164]; ACSL3 [PMID 11060344, 11060359, 11356164]; ACSL4 [PMID 11060344, 11060359, 11356164]; ACSL5 [PMID 11060344, 11060359, 11356164]; HADHB [PMID 9469587, 9819701, 10407780]; SCP2 [PMID 1703300]; SLC27A2 [PMID 11060344, 11060359, 11356164].
AMACR controls consumption of (25R)-3alpha,7alpha,12alpha-trihydroxy-5beta-cholestan-26-oyl-CoA(4-) [PMID 7649182]; (2S,6R,10R)-Trimethyl-hendecanoyl-CoA [PMID 11060359]; 3alpha,7alpha-dihydroxy-5beta-cholestan-26-oyl-CoA.
AMACR controls production of (25S)-3alpha,7alpha,12alpha-trihydroxy-5beta-cholestanoyl-CoA [PMID 7649182, 10655068, 11060344]; (2S,6R,10R)-Trimethyl-hendecanoyl-CoA [PMID 11060359]; 3alpha,7alpha-dihydroxy-5beta-cholest-24-enoyl-CoA.